Organism: Escherichia coli K-12 MG1655
EC: 3.1.21.-
General function: DNA restriction-modification system
Specific function: Recognizes N4- and C5-methylcytosine (and 5-hydroxy-methylcytosines) produced by a broad range of DNA methylases and appears to act against 5-methylcytosine preceded by a purine residue. Binds to DNA containing methylated cytosines; also binds to GTP. Isoform 33 kDa is less active than isoform 51 kDa and may play a role in regulating the activity of isoform 51 kDa by competing with it in DNA and protein binding abilities.

Gene Ontology
Function: ATP binding; ATPase activity; DNA binding; DNA catabolic process; DNA restriction-modification system; GTP binding; GTPase activity; restriction endodeoxyribonuclease activity

Protein: 5-methylcytosine-specific restriction enzyme B (mcrB, b4346, UniProt P15005)